Reaction: H2O + sn-Glycerol 1-phosphate <-> Phosphate + Glycerol (SABIO-RK)

Bos taurus: inositol-phosphate phosphatase (EC 3.1.3.25), IMPA1 (P20456). Source: Purification and properties of myo-inositol-1-phosphatase from bovine brain (PMID 2845918).
  - H2O + sn-Glycerol 1-phosphate => Phosphate + Glycerol; tissue brain; cofactor Mg2+; rate law Michaelis-Menten; pH 8, 37 °C; concentration(Mg2+) 0.002 M, Km(sn-Glycerol 1-phosphate) 0.00087 M
Lilium longiflorum: inositol-phosphate phosphatase (EC 3.1.3.25). Source: myo-Inositol-1-Phosphatase from the Pollen of Lilium longiflorum Thunb (PMID 16662572).
  - sn-Glycerol 1-phosphate + H2O => Glycerol + Phosphate; tissue pollen; cofactor Mg2+; pH 8.5, 37 °C; Km(sn-Glycerol 1-phosphate) 0.000562 M, concentration(Mg2+) 0.004 M